Pathway figure: Organization and regulation of the Arc- and Cpx-TCS in E
Paper: The role of the two-component systems Cpx and Arc in protein alterations upon gentamicin treatment in Escherichia coli. Emina Ćudić, et al. BMC Microbiol. 2017;17:197. PMC5604497, F1

Caption: Organization and regulation of the Arc- and Cpx-TCS in E. coli. The Arc system is commonly induced under conditions provoking a reduced state of the quinone pool of the electron transport chain. The autophosphorylation of the SK ArcB is followed by a phosphoryl group transfer onto its cognate RR ArcA resulting in a specific response. The phosphorelay reaction for the phosphoryl group transfer from ArcB to ArcA is simplified for better understanding. The envelope stress sensing Cpx system is induced by e.g. misfolded proteins or nlpE overexpression, followed by autophosphorylation of CpxA, phosphotransfer onto its cognate RR CpxR and response of the cells. The Cpx system is inhibited by interaction of the periplasmic accessory protein CpxP with CpxA. As postulated by Kohanski et al. (2008) addition and uptake of aminoglycosides lead to mistranslation of proteins in the cytoplasm, and result in misfolded, periplasmic proteins activating the Cpx system []. According to this controversially discussed hypothesis, crosstalk between CpxA and ArcA takes place under this condition leading to cell death (red marked pathway). IM = inner membrane; OM = outer membrane
